Organism: Homo sapiens

Subunits
Cleavage and polyadenylation specificity factor subunit 6 (CPSF6, UniProt Q16630). Component of the cleavage factor Im complex (CFIm) that plays a key role in pre-mRNA 3'-processing. Involved in association with NUDT21/CPSF5 in pre-MRNA 3'-end poly(A) site cleavage and poly(A) addition. CPSF6 binds to cleavage and polyadenylation RNA substrates and promotes RNA looping.
RNA-binding protein EWS (EWSR1, UniProt Q01844). Might normally function as a repressor. EWS-fusion- proteins (EFPS) may play a role in the tumorigenic process. They may disturb gene expression by mimicking, or interfering with the normal function of CTD-POLII within the transcription initiation complex. They may also contribute to an aberrant activation of the fusion protein target genes
E3 ubiquitin-protein ligase Itchy homolog (ITCH, UniProt Q96J02), EC 6.3.2.-. Acts as an E3 ubiquitin-protein ligase which accepts ubiquitin from an E2 ubiquitin-conjugating enzyme in the form of a thioester and then directly transfers the ubiquitin to targeted substrates. It catalyzes 'Lys-29'-, 'Lys-48'- and 'Lys-63'-linked ubiquitin conjugation. It is involved in the control of inflammatory signaling pathways. Is an essential component of a ubiquitin-editing protein complex, comprising also TNFAIP3, TAX1BP1 and RNF11, that ensures the transient nature of inflammatory signaling pathways. Promotes the association of the complex after TNF stimulation. Once the complex is formed, TNFAIP3 deubiquitinates 'Lys-63' polyubiquitin chains on RIPK1 and catalyzes the formation of 'Lys-48'-polyubiquitin chains. This leads to RIPK1 proteasomal degradation and consequently termination of the TNF- or LPS-mediated activation of NFKB1. Ubiquitinates RIPK2 by 'Lys-63'-linked conjugation and influences NOD2-dependent signal transduction pathways. Regulates the transcriptional activity of several transcription factors, and probably plays an important role in the regulation of immune response. Ubiquitinates NFE2 by 'Lys-63' linkages and is implicated in the control of the development of hematopoietic lineages. Critical regulator of T-helper (TH2) cytokine development through its ability to induce JUNB ubiquitination and degradation (By similarity). Ubiquitinates SNX9. Ubiquitinates CXCR4 and HGS/HRS and regulates sorting of CXCR4 to the degradative pathway. It is involved in the negative regulation of MAVS-dependent cellular antiviral responses. Ubiquitinates MAVS through 'Lys-48'-linked conjugation resulting in MAVS proteasomal degradation. Involved in the regulation of apoptosis and reactive oxygen species levels through the ubiquitination and proteasomal degradation of TXNIP. Mediates the antiapoptotic activity of epidermal growth factor through the ubiquitination and proteasomal degradation of p15 BID. Targets DTX1 for lysosomal degradation and controls NOTCH1 degradation, in the absence of ligand, through 'Lys-29'-linked polyubiquitination.
Cleavage and polyadenylation specificity factor subunit 5 (NUDT21, UniProt O43809). Component of the cleavage factor Im (CFIm) complex that plays a key role in pre-mRNA 3'-processing. Involved in association with CPSF6 or CPSF7 in pre-MRNA 3'-end poly(A) site cleavage and poly(A) addition. NUDT21/CPSF5 binds to cleavage and polyadenylation RNA substrates. The homodimer mediates simultaneous sequence-specific recognition of two 5'-UGUA-3' elements within the pre-mRNA. Binds to, but does not hydrolyze mono- and di-adenosine nucleotides. May have a role in mRNA export.
DNA-directed RNA polymerase II subunit RPB1 (POLR2A, UniProt P24928), EC 2.7.7.6; 2.7.7.48. DNA-dependent RNA polymerase catalyzes the transcription of DNA into RNA using the four ribonucleoside triphosphates as substrates. Largest and catalytic component of RNA polymerase II which synthesizes mRNA precursors and many functional non-coding RNAs. Forms the polymerase active center together with the second largest subunit. Pol II is the central component of the basal RNA polymerase II transcription machinery. It is composed of mobile elements that move relative to each other. RPB1 is part of the core element with the central large cleft, the clamp element that moves to open and close the cleft and the jaws that are thought to grab the incoming DNA template. At the start of transcription, a single stranded DNA template strand of the promoter is positioned within the central active site cleft of Pol II. A bridging helix emanates from RPB1 and crosses the cleft near the catalytic site and is thought to promote translocation of Pol II by acting as a ratchet that moves the RNA-DNA hybrid through the active site by switching from straight to bent conformations at each step of nucleotide addition. During transcription elongation, Pol II moves on the template as the transcript elongates. Elongation is influenced by the phosphorylation status of the C-terminal domain (CTD) of Pol II largest subunit (RPB1), which serves as a platform for assembly of factors that regulate transcription initiation, elongation, termination and mRNA processing. Acts as a RNA-dependent RNA polymerase when associated with small delta antigen of Hepatitis delta virus, acting both as a replicate and transcriptase for the viral RNA circular genome.
Ubiquitin-associated protein 2-like (UBAP2L, UniProt Q14157)

Enzyme or complex: CPSF6-EWSR1-ITCH-NUDT21-POLR2A-UBAP2L complex